Cytokinins 7-N-glucoside biosynthesis

Organism: Oryza sativa
Source: Plant Reactome R-OSA-1119292; GO: cytokinin biosynthetic process (GO:0009691)

biosynthesis of cytokinins 7-N-glucosides

Part of: Hormone signaling, transport, and metabolism

Steps (the source gives no order):

Reaction 1: trans-zeatin+UDP-D-glucose->trans-zeatin-7-N-glucoside+UDP
Inputs: trans-zeatin + UDP-Glc
Outputs: trans-zeatin-7-N-glucoside + UDP
Compartment: cytosol
Catalyst: UDP glucosyltransferase, hexosyltransferase activity (EC 2.4.1)
Trans-zeatin is converted into trans-zeatin-7-N-glucoside by enzymatic activity of glucosyltransferase.
Where:
  UDP-Glc = UDP-alpha-D-glucose(2-)
  UDP glucosyltransferase = any of cytokinin-N-glucosyltransferase (LOC_OS07G13800.1), cytokinin-N-glucosyltransferase 1 (LOC_OS03G60960.1), UDP-glucoronosyl and UDP-glucosyl transferase domain containing protein (LOC_OS07G13770.1) (Os07g0241500), flavonol-3-O-glycoside-7-O-glucosyltransferase 1 (LOC_OS01G08110.1) (Os01g0176200), flavonol-3-O-glycoside-7-O-glucosyltransferase 1 (LOC_OS01G08090.1), flavonol-3-O-glycoside-7-O-glucosyltransferase 1 (LOC_OS01G08100.1)

Reaction 2: dihydrozeatin+UDP-D-glucose->dihydrozeatin-7-N-dihydrozeatin+UDP
Inputs: dihydrozeatin + UDP-Glc
Outputs: dihydrozeatin-7-N-dihydrozeatin + UDP
Compartment: cytosol
Catalyst: UDP glucosyltransferase, hexosyltransferase activity (EC 2.4.1)
Dihydrozeatin is converted into dihydrozeatin-7-N-dihydrozeatin by enzymatic activity of glucosyltransferase.

Reaction 3: isopentenyladenine+UDP-D-glucose->isopentenyladenine-7-N-glucoside+UDP
Inputs: isopentenyladenine + UDP-Glc
Outputs: isopentenyladenine-7-N-glucoside + UDP
Compartment: cytosol
Catalyst: UDP glucosyltransferase, hexosyltransferase activity (EC 2.4.1)
Isopentenyladenine is converted into isopentenyladenine-7-N-glucoside by enzymatic activity of glucosyltransferase.
Where:
  isopentenyladenine = N(6)-dimethylallyladenine

Reaction 4: benzyladenine+UDP-D-glucose->benzyladenine-7-N-glucoside+UDP
Inputs: benzyladenine + UDP-Glc
Outputs: benzyladenine-7-N-glucoside + UDP
Compartment: cytosol
Catalyst: UDP glucosyltransferase, hexosyltransferase activity (EC 2.4.1)
Benzyladenine is converted into benzyladenine-7-N-glucoside by enzymatic activity of glucolsyltransferase.
Where:
  benzyladenine = N-benzyladenine

Reaction 5: kinetin+UDP-D-glucose->kinetin-7-N-glucoside+UDP
Inputs: kinetin + UDP-Glc
Outputs: kinetin-7-N-glucoside + UDP
Compartment: cytosol
Catalyst: UDP glucosyltransferase, hexosyltransferase activity (EC 2.4.1)
Kinetin is converted into kinetin-7-N-glucoside by enzymatic activity of glucosyltransferase.

Reaction 6: cis-zeatin+UDP-D-glucose->cis-zeatin-7-N-glucoside+UDP
Inputs: cis-zeatin + UDP-Glc
Outputs: cis-zeatin-7-N-glucoside + UDP
Compartment: cytosol
Catalyst: UDP glucosyltransferase, hexosyltransferase activity (EC 2.4.1)
Cis-zeatin is converted into cis-zeatin-7-N-glucoside by enzymatic activity of glucosyltransferase.

Reaction 7: trans-zeatin-O-glucoside+UDP-D-glucose->trans-zeatin-O-glucoside-7-N-glucoside+UDP
Inputs: trans-zeatin-O-glucoside + UDP-Glc
Outputs: trans-zeatin-O-glucoside-7-N-glucoside + UDP
Compartment: cytosol
Catalyst: UDP glucosyltransferase, hexosyltransferase activity (EC 2.4.1)
Trans-zeatin-O-glucoside is converted into trans-zeatin-O-glucoside-7-N-glucoside by enzymatic activity of glucosyltransferase.

Members (6): LOC_OS01G08090, LOC_OS01G08100, LOC_OS03G60960, LOC_OS07G13800, Os01g0176200, Os07g0241500